Organism: Homo sapiens
Source: miRTarBase
Content: experimentally tested microRNA to target interactions; genes are those of the organism named

Repressed targets with strong evidence (1):
- CD44 (CD44 molecule (IN blood group)): Luciferase reporter assay, qRT-PCR, Western blotting (site UUUCACGAUAGAAAUAAGGGAGG); PMID 34055487

Weak evidence from HITS-CLIP, PMID 19536157 (37):
CBL, SLC12A3, UBD, ADCY5, HLCS, LRSAM1, PXDN, CYSLTR2, TMT1A, TMEM44, NUDT16, TMEM151A, B4GALNT3, DIP2A, RNF146, ZNF619, ATRN, LHX5, PTCD1, C1D, ATP5MF-PTCD1, LRRC4, MEF2D, MAPK1, RETSAT,
DKK3, DDX42, HARS1, PAFAH2, GJB1, ZDHHC22, FKRP, VTI1A, TMEM178B, GPR137C, FSTL3, MED8

Weak evidence from HITS-CLIP, PMID 23313552 (4):
- PEBP1 (phosphatidylethanolamine binding protein 1)
- SLC39A10 (solute carrier family 39 member 10)
- ZBTB44 (zinc finger and BTB domain containing 44)
- SPATA2 (spermatogenesis associated 2)

Weak evidence from HITS-CLIP, PMID 23824327 (185):
A1CF, ABCA12, ADAM19, ADCY6, ADPRH, AK2, AKAP13, ALDH1A2, ANGPTL2, ANTXR2, AP5B1, ARFGEF3, ARSL, ATP6AP1L, ATXN7, ATXN7L3, BACH2, BAHD1, BLOC1S5, BNC2, C1orf50, C6orf132, CALHM5, CAPRIN1, CCDC9B,
CCR5, CCRL2, CD28, CD68, CDH8, CGGBP1, CLNK, CYBB, CYP2B6, DCAF7, DENR, DNAJC16, DUSP28, DUSP4, EEIG2, EMX2, EPCIP, EPHX2, ETF1, FAM110A, FAM167B, FAM221B, FAM43B, FAXC, FBXO2,
FBXO31, FCRL4, FOXK2, GAN, GJD3, GK5, GPR107, GPR45, GRID1, GRSF1, GTF2H5, HRK, HTR1F, IFT38, IL2RA, IQCE, KCNJ6, KCNQ3, KCTD11, KCTD7, KLHL12, KRT32, LCOR, LHFPL2, LINC00598,
LIPC, LRIG1, LRRC3C, LRRC47, LSAMP, LZTR1, MAGEB4, MAPK14, MCTP1, MCU, MDFI, MEX3A, MKKS, MRM3, MRPS27, MYO1F, MYO5A, MYOCD, NEURL1B, NFE2L1, ODF4, ONECUT3, PAIP2B, PALM2AKAP2, PAOX,
PATJ, PHF3, PITPNM3, PLXNA3, POU2F1, PPP1R3G, PRLR, PSMB5, PTGIS, PTPN14, QTMAN, RAB11FIP4, RAB5B, RAD51L3-RFFL, RAP2B, RAPGEF1, RBM28, RCOR1, RFFL, RUNDC1, SAMD12, SEC63, SEMA3E, SEMA3G, SEMA4G,
SERPINA4, SERPINF2, SH2D4A, SH3PXD2A, SHISA6, SLC1A1, SLC22A6, SLC25A32, SLC27A2, SLC43A2, SLC5A12, SLC6A4, SLC7A6OS, SMAD6, SMG7, SNAI2, SP1, SP9, SPIB, SPTLC2, SRD5A1, SRGAP1, SRM, SRRM4, SSTR3,
STC2, STRBP, SURF6, SYAP1, SZRD1, TBC1D13, TDRD6, TECPR2, TFAP2A, TLNRD1, TLX1, TMEM170B, TMEM198, TMEM239, TMEM87B, TNS3, TRIM33, TRIM66, TSKU, TXLNB, UBXN11, UNC13D, VPS13D, XKR4, ZBTB16,
ZBTB20, ZBTB21, ZNF22, ZNF362, ZNF398, ZNF48, ZNF638, ZNF644, ZSCAN22, ZWILCH

Weak evidence from HITS-CLIP, PMID 24906430 (1):
- LINS1 (lines homolog 1)

Weak evidence from HITS-CLIP, PMID 27418678 (2):
PRKAR2A AKAP11

Weak evidence from HITS-CLIP, PMID 28735896 (2):
- CPE (carboxypeptidase E)
- ZSWIM5 (zinc finger SWIM-type containing 5)

Weak evidence from PAR-CLIP, PMID 20371350 (6):
BACH1 CCNT1 MTMR10 OGT RUNDC3B VAV3

Weak evidence from PAR-CLIP, PMID 21572407 (9):
GABARAPL1, GDE1, HOXA10, KMT2D, MBNL1, MIER3, RNF20, TBC1D8, ZDHHC16

Weak evidence from PAR-CLIP, PMID 22012620 (9):
TMEM74B, QKI, CSNK2A1, SLCO1B3, ADRB1, SRARP, CCDC43, CDKN1B, TBPL2

Weak evidence from PAR-CLIP, PMID 22100165 (2):
- MAGEB10 (MAGE family member B10)
- PTPRG (protein tyrosine phosphatase receptor type G)

Weak evidence from PAR-CLIP, PMID 23446348 (1):
MTA3

Weak evidence from PAR-CLIP, PMID 23592263 (7):
CAPN15, DYNLL2, DYRK3, PLCXD3, PLD6, PPP6R1, THY1

Weak evidence from PAR-CLIP, PMID 27292025 (4):
AK3, BARHL1, MIMS2, TACC2

microRNA: hsa-miR-4287
